Biosynthetic pathway of menaquinone-7 in Bacillus subtilis
Engineering a PhrC-RapC-SinR quorum sensing molecular switch for dynamic fine-tuning of menaquinone-7 synthesis in Bacillus subtilis. Xuli Gao, et al. Microb Cell Fact. 2025;24(NA). PMC12010548, F1

Biosynthetic pathway of menaquinone-7 in Bacillus subtilis. Enzymes: GlpF: glycerol uptake facilitator, GlpK: glycerol kinase, GlpD: glycerol-3-phosphate dehydrogenase, Tpi: triosephosphate isomerase, Dxs: 1-deoxyxylulose-5-phosphate synthase, Dxr: 1-deoxyxylulose-5-phosphate reductoisomerase, YgfY: 4-hydroxy-3-methylbut-2-enyl diphosphate synthase, YqfP: 4-hydroxy-3-methylbut-2-enyl diphosphate reductase, YpgA: isopentenyl-diphosphateδ-isomerase, YqiD: farnesyl diphosphate synthase, AroA: 3-deoxy-7-phosphoheptulonate synthase, AroB: 3-dehydroquinate synthase, AroC: 3-dehydroquinate dehydratase, AroD: shikimate dehydrogenase, AroK: shikimate kinase, AroE: 3-phosphoshikimate-1-carboxyvinyltransferase, AroF: chorismate synthase, MenF: isochorismate synthase, MenD: 2-succinyl-5-enolpyruvyl-6-hydroxy-3-cyclohexene-1-carboxylate synthase, MenH: 2-succinyl-6-hydroxy-2,4-cyclohexadiene-1-carboxylate synthase, MenC: o-succinylbenzoate synthase, MenE: o-succinylbenzoic acid-CoA ligase, MenB: 1,4-dihydroxy-2-naphthoyl-CoA synthase, MenI: 1,4-dihydroxy-2-naphthoyl-CoA hydrolase, MenA: 1,4-dihydroxy-2-naphthoate heptaprenyltransferase, MenG: demethylmenaquinone methyltransferase, HepS/HepT: heptaprenyl diphosphate synthase component I/II. Ldh: lactate dehydrogenase, AlsS: acetolactate synthase, AlsD: acetolactate decarboxylase, AroH: chorismate mutase, TrpE: anthranilate synthase, PabB/PabA: para-aminobenzoate synthase component I/II, DhbB: bifunctional isochorismate lyase/aryl carrier protein. Abbreviations of metabolites: Gly: glycerol, Gly-3P: glycerol-3-phosphate, DAHP 3-deoxy-arabino-heptulonate 7-phosphate, G3P: glyceraldehyde-3-phosphate, PEP: phosphoenolpyruvate, PYR: pyruvate, E4P: erythrose 4-phosphate, DHQ: 3-dehydroquinate, DHS 3-dehydroshikimate, SA shikimate, S3P: shikimate 3-phosphate, CHA: chorismate, DXP: 1-deoxyxylulose-5-phosphate, MEP: methyl-eryth ritol-4-diphosphate, HMBPP: 1-hydroxy-2-methyl-2-butenyl 4-diphosphate, DMAPP: dimethylallyl diphosphate, IPP: isopentenyl diphosphate, GPP: geranyl diphosphate, FPP: farnesyl diphosphate, ICHA: isochorismate, SEPHCHC: 2-succinyl-5-enolpyruvyl-6-hydroxy-3-cyclohexene-1-carboxylate, OSB: 2-succinylbenzoate, DHNA-CoA: 1,4-dihydroxy-2-naphthoyl-CoA, DHNA: 1,4-dihydroxy-2-naphthoate, DMK: 2-demethylmenaquinone, MK-7: menaquinone-7, DHDHB: (2 S,3 S)-2,3-dihydro-2,3-dihydroxybenzoate, Phe: phenylalanine, Tyr: tyrosine, Trp: tryptophan

Text mining of the figure suggests these Homo sapiens genes: DHPS, PIEZO1, TCFL5, ME1, MKS1, PAEP, PREP, PTPN22, EBP, ULK4P3, ULK4P1, ULK4P2, ALMS1, CTSL, NLN, MSX2, EPHB6, DNLZ, MEN1, EGFR, ENAH, DMPK, PTPN4
